An enzyme

## Reaction
  S-adenosyl-L-methionine + 2-heptyl-1-hydroxyquinolin-4(1H)-one = S-adenosyl-L-homocysteine + 2-heptyl-1-methoxyquinolin-4(1H)-one

## Reactions in KEGG
  S-Adenosyl-L-methionine + 2-Heptyl-4-hydroxyquinoline-N-oxide <=> S-Adenosyl-L-homocysteine + 2-Heptyl-1-methoxyquinolin-4(1H)-one (R12667)

## Substrates
  S-adenosyl-L-methionine; 2-heptyl-1-hydroxyquinolin-4(1H)-one

## Products
  S-adenosyl-L-homocysteine; 2-heptyl-1-methoxyquinolin-4(1H)-one

Name of this enzyme: 2-heptyl-1-hydroxyquinolin-4(1H)-one methyltransferase
EC 2.1.1.374
Class: Transferases > Transferring one-carbon groups > Methyltransferases
Systematic name: S-adenosyl-L-methionine:2-heptyl-1-hydroxyquinolin-4(1H)-one methyltransferase
Also called: htm (gene name)

## Comment
  The enzyme, found in mycobacteria, is a member of a family of heterocyclic toxin methyltransferases. It is involved in defense against several antimicrobial natural compounds and drugs. 4-Hydroxyquinolin-2(1H)-one, 2-heptylquinolin-4(1H)-one, 2-heptyl-3-hydroxyquinolin-4(1H)-one (the "Pseudomonas quinolone signal", PQS) and the flavonol quercetin are also O-methylated, albeit with lower activity [2]. The enzyme also N-methylates the bactericidal compound 3-methyl-1-oxo-2-[3-oxo-3-(pyrrolidin-1-yl)propyl]-1,5-dihydrobenzo[4,5]imidazo[1,2-a]pyridine-4-carbonitrile [1].

## Orthologs
  2-heptyl-1-hydroxyquinolin-4(1H)-one methyltransferase (htm, K24667)

## History
  EC 2.1.1.374 created 2020

## References
  Warrier T et al. N-methylation of a bactericidal compound as a resistance mechanism in Mycobacterium tuberculosis. Proc Natl Acad Sci U S A 113:E4523-30 (2016) PMID:27432954
  Sartor P et al. Modification of the Pseudomonas aeruginosa toxin 2-heptyl-1-hydroxyquinolin-4(1H)-one and other secondary metabolites by  methyltransferases from mycobacteria. FEBS J 288:2360-2376 (2021) PMID:33064871
